Category: Zinc fingers TRAF-type
Organism: Homo sapiens
Source: HGNC, mainclass

Members (13):
1. FBXO30, FBXO40, PDZRN3, RNF151, TRAF2, TRAF3, TRAF4, TRAF5, TRAF6, TRAF7, TRAFD1, XAF1, ZFTRAF1